Kinase or kinase group: ErbB2 (erb-b2 receptor tyrosine kinase 2)
Organism: Homo sapiens
Source: Phospho.ELM

Substrates and sites (1):
- ERBB2 (erb-b2 receptor tyrosine kinase 2): Y1248; Y1196; Y1221; Y1222; Y1139
